Decrease, Mis-timed ecdysone receptor-responsive nuclear receptor cascade leads to Decrease, Circulating ecdysis triggering hormone
Key event relationship 3643, AOP-Wiki
Upstream event: Decrease, Mis-timed ecdysone receptor-responsive nuclear receptor cascade
Downstream event: Decrease, Circulating ecdysis triggering hormone

Part of:
- Ecdysone receptor antagonism leading to mortality via mis-timed ecdysone receptor-responsive nuclear receptor cascade (AOP 343)